Complex: Polycomb repressive complex 1, RING2-PCGF4-CBX6-PHC3 variant
Organism: Homo sapiens
Complex Portal accession: CPX-7550
Also called: RING1B-BMI1-CBX6-PHC3 complex; Canonical PRC1 complex; cPRC1.4 complex

E3 ubiquitin-protein ligase that acts as a transcriptional repressor by mediating the monoubiquitination of Lys-119 of histone H2A, compacting chromatin, stalling RNA polymerase II and transcriptionally silencing genes. CBX6 is critical for development, balancing embyronic stem cell pluripotency and differentiation, and is recruited to chromatin independently of H3K27me3.

Properties: The RNF2 and PCGF components associate through extensive contacts between partially hydrophilic surfaces of their RING fingers, forming a heterodimeric RING ubiquitin ligase. The Ub-like motif in RNF2 binds the CBX protein. Ub-like motifs of PCGF2/4 proteins bind PHC family members. PRC1 aggregates may form in a cooperativity-driven, hierarchical manner, for example through heterodimerization of RING1-RNF2. MBT domain (IPR004092) proteins are often found associated with these complexes.

Gene Ontology: heterochromatin formation (GO:0031507); chromatin (GO:0000785); PRC1 complex (GO:0035102); negative regulation of DNA-templated transcription (GO:0045892); histone ubiquitin ligase activity (H2A-K119 specific) (GO:0140862)

Components:
CBX6 (Chromobox protein homolog 6, UniProt O95503)
BMI1 (Polycomb complex protein BMI-1, UniProt P35226)
PHC3 (Polyhomeotic-like protein 3, UniProt Q8NDX5)
RNF2 (E3 ubiquitin-protein ligase RING2, UniProt Q99496)

EC: 2.3.2.27
PDB structures: 2H0D, 7ND1
Evidence: biological system reconstruction evidence based on inference from background scientific knowledge used in manual assertion (ECO:0005547)
References: PMID 26711500, PMID 28087428, PMID 29089522, PMID 33202645, PMID 34680880